# lyso-form N-acyl lipoprotein transferase
KEGG ortholog K27959
Symbol: lit
EC: 2.3.1.-

Functional classification:
- KEGG Orthology (KO) > Not Included in Pathway or Brite > Unclassified: metabolism > Enzymes with EC numbers

Cross-references:
- COG: COG4478

References:
- Armbruster KM and Meredith TC. Identification of the Lyso-Form N-Acyl Intramolecular Transferase in Low-GC Firmicutes. J Bacteriol 199:JB.00099-17 (2017) PMID:28320885
